Involvement of Polyunsaturated Fatty Acids in Apoptosis Mechanisms and Their Implications in Cancer
The Involvement of Polyunsaturated Fatty Acids in Apoptosis Mechanisms and Their Implications in Cancer. Mayra Montecillo-Aguado, et al. Int J Mol Sci. 2023 Jul;24(14):11691. PMC10380946, F2

Schematic representation of apoptosis activation by ALA. (A) Several signals can trigger the activation of intrinsic pathway by ALA, for example: (1) generation of ROS, induction of SOD activity, and increase in intracellular Ca2+; (2) these signals promote mitochondrial depolarization, downregulation of antiapoptotic proteins (Bcl-xL and Bcl-2); (3) upregulation of proapoptotic proteins (Bad and Bax), VDAC, Apaf, as well as cytochrome c release; (4) proteolytic activation of caspases -9 and -3; and (5) proteolytic cleavage of PARP. (B) Regarding the extrinsic pathway, there has been reported (6) high levels of FasL, activation of caspases-8, -3, -7, and DNA damage caused by (7) p-H2A.X. ALA: Alpha-linolenic acid. ROS: Reactive oxygen species. SOD: Superoxide dismutase. Bcl-xL: B-cell lymphoma-extra-large. Bcl-2: B-cell lymphoma 2. Bad: Bcl-2 associated agonist of cell death. Bax: Bcl-2 Associated X-protein. VDAC: Voltage-dependent anion channel. PARP: Poly(ADP-ribose) polymerase. FasL: Fas ligand. DNA: Deoxyribonucleic acid. P-H2A.X: Phospho-Histone H2A.X. MOMP: Mitochondrial outer membrane permeabilization.

Automatic matches of the figure's words to Homo sapiens gene names (unchecked): FADD, FAS, APAF1, BAX, BAD, H2AX
